Possible Homo sapiens genes, matched automatically to the figure's text: S1PR1, PDK1, S1PR2, S1PR4, RHO, PTEN
Possible Mus musculus genes, matched automatically to the figure's text: ras, S1pr1, Pdk1, S1pr2, S1pr4, Rho, Pten

Caption: S1P Receptor signaling. S1P interacts with five different GPCRs named S1PR1-5. S1PR1 couples with G alpha subunit Gαi/o. S1PR2 and S1PR3 couple with Gαi/o, Gαq, and Gα12/13, while S1PR4 and S1PR5 couple with Gαi/o and Gα12/13. Gαi/o activates the RAS-Raf-MEK-ERK and PI3K, (PDK1, Akt pathways, leading to transcription of survival, proliferation, and lipid uptake and metabolism genes. Gαq activates phosphoinositide-specific PLC, which generates IP3 and DAG, resulting in calcium influx and protein kinase C activation, respectively. Gα12/13 activates the Rho, ROCK, PTEN pathway. PTEN antagonizes PI3K, halting cell proliferation. ROCK activates NF-κB, which translocates to the nucleus and transcribes pro-inflammatory genes, leading to inflammation and fibrosis. Akt: Protein kinase B; DAG: Diacylglycerol; ERK: Extracellular-signal-regulated kinase; GPCRs: G protein-coupled receptors; IP3: Inositol trisphosphate; MEK: MAPK/ERK kinase; NF-κB: Nuclear factor kappa B; PDK1: 3-phosphoinositide-dependent kinase-1; PI3K: Phosphoinositide-3-kinase; PLC: Phospholipase C; PTEN: Phosphate and tensin homolog; Raf: Rapidly Accelerated Fibrosarcoma; ROCK: Rho kinase S1P: Sphingosine-1 phosphate; S1PR2: Sphingosine-1 phosphate receptor 2. The figure was created via BioRenders.com.
Paper: Bile acids and sphingolipids in non-alcoholic fatty liver disease. Kaitlyn G. Jackson, et al. Chin Med J (Engl). 2022 May 20;135(10):1163-1171. PMC9337250, F4
Pathway figure: Bile acids and sphingolipids in non-alcoholic fatty liver disease
